Pathway figure: Physiologic properties and regulation of the actin cytoskeleton in vascular smooth muscle
Paper: Physiologic properties and regulation of the actin cytoskeleton in vascular smooth muscle. Dale D. Tang, et al. J Cardiovasc Pharmacol Ther. ;13(2):130-140. PMC2396785, F2
Possible Homo sapiens genes, matched automatically to the figure's text: SRC, RHO, CDC42

Caption: Contractile agonists and mechanical signals activate proteins kinases (Abl, FAK, Src, MAP kinase, etc) and small GTPases (Rho, Cdc42 and Rac) that regulate the downstream effectors (CAS/CrkII, N-WASP, the Arp2/3 complex, profilin, paxillin/Hic-5, HSP27, cofilin, etc.), actin polymerization, and cytoskeletal remodeling. Intracellular Ca2+ modulated by electrical signals (depolarization), receptor, and FAK/Src may mediate actin dynamics by regulating the PYK/paxillin/CAS pathway.
